Pathway: NAD(+) biosynthesis
Organism: Herpetosiphon aurantiacus (strain ATCC 23779 / DSM 785 / 114-95)

Class: Cofactor biosynthesis

Sub-pathway: deamido-NAD(+) from nicotinate D-ribonucleotide
Step 1 of 1: Probable nicotinate-nucleotide adenylyltransferase, gene nadD (Haur_2310), UniProt A9AXY4, EC 2.7.7.18
  nicotinate beta-D-ribonucleotide + ATP + H(+) = deamido-NAD(+) + diphosphate [RHEA:22860]
  Function: Catalyzes the reversible adenylation of nicotinate mononucleotide (NaMN) to nicotinic acid adenine dinucleotide (NaAD).
  Evidence for the pathway: by sequence model

Sub-pathway: quinolinate from iminoaspartate
Step 1 of 1: Quinolinate synthase, gene nadA (Haur_1289), UniProt A9B1Q2, EC 2.5.1.72
  iminosuccinate + dihydroxyacetone phosphate => quinolinate + phosphate + 2 H2O + H(+) [RHEA:25888]
  Cofactors: [4Fe-4S] cluster
  Location: Cytoplasm
  Evidence for the pathway: by sequence model
